Curated chemical-gene interactions, Comparative Toxicogenomics Database
Organism: Homo sapiens

The compound results in increased expression of protein modified form:
- CASP3 (PMID 32135237)

The compound results in decreased activity of protein:
- CAT (PMID 32135237)

The compound results in decreased expression of protein:
- DDAH2 (PMID 32135237)

The compound results in decreased phosphorylation of protein:
- NOS3 (PMID 32135237)

Interactions in context:
- 3-(4-methylphenylsulfonyl)-2-propenenitrile inhibits the reaction [[the compound results in increased abundance of Iron] which results in increased expression of BAX protein] (PMID 33285147)
- astragaloside A inhibits the reaction [[the compound results in increased abundance of Iron] which results in increased expression of BAX protein] (PMID 33285147)
- Deferiprone inhibits the reaction [[the compound results in increased abundance of Iron] which results in increased expression of BAX protein] (PMID 33285147)
- [the compound results in increased abundance of Iron] which results in increased expression of BAX protein (PMID 33285147)
- SB 203580 inhibits the reaction [[the compound results in increased abundance of Iron] which results in increased expression of BAX protein] (PMID 33285147)
- astragaloside A inhibits the reaction [[the compound results in increased abundance of Iron] which results in decreased expression of BCL2 protein] (PMID 33285147)
- Deferiprone inhibits the reaction [[the compound results in increased abundance of Iron] which results in decreased expression of BCL2 protein] (PMID 33285147)
- [the compound results in increased abundance of Iron] which results in decreased expression of BCL2 protein (PMID 33285147)
- astragaloside A inhibits the reaction [[the compound results in increased abundance of Iron] which results in increased expression of CACNA1C protein] (PMID 33285147)
- Deferiprone inhibits the reaction [[the compound results in increased abundance of Iron] which results in increased expression of CACNA1C protein] (PMID 33285147)
- [the compound results in increased abundance of Iron] which results in increased expression of CACNA1C protein (PMID 33285147)
- 3-(4-methylphenylsulfonyl)-2-propenenitrile inhibits the reaction [[the compound results in increased abundance of Iron] which results in increased expression of and results in increased cleavage of CASP3 protein] (PMID 33285147)
- Arginine inhibits the reaction [the compound results in increased expression of CASP3 protein modified form] (PMID 32135237)
- astragaloside A inhibits the reaction [[the compound results in increased abundance of Iron] which results in increased expression of and results in increased cleavage of CASP3 protein] (PMID 33285147)
- DDAH2 promotes the reaction [tetramethylpyrazine inhibits the reaction [the compound results in increased expression of CASP3 protein modified form]] (PMID 32135237)
- Deferiprone inhibits the reaction [[the compound results in increased abundance of Iron] which results in increased expression of and results in increased cleavage of CASP3 protein] (PMID 33285147)
- [the compound results in increased abundance of Iron] which results in increased expression of and results in increased cleavage of CASP3 protein (PMID 33285147)
- SB 203580 inhibits the reaction [[the compound results in increased abundance of Iron] which results in increased expression of and results in increased cleavage of CASP3 protein] (PMID 33285147)
- tetramethylpyrazine inhibits the reaction [the compound results in increased expression of CASP3 protein modified form] (PMID 32135237)
- U 0126 inhibits the reaction [[the compound results in increased abundance of Iron] which results in increased expression of and results in increased cleavage of CASP3 protein] (PMID 33285147)
- Arginine inhibits the reaction [the compound results in decreased activity of CAT protein] (PMID 32135237)
- Cyclosporine inhibits the reaction [the compound results in decreased activity of CAT protein] (PMID 32135237)
- DDAH2 promotes the reaction [tetramethylpyrazine inhibits the reaction [the compound results in decreased activity of CAT protein]] (PMID 32135237)
- Edaravone inhibits the reaction [the compound results in decreased activity of CAT protein] (PMID 32135237)
- tetramethylpyrazine inhibits the reaction [the compound results in decreased activity of CAT protein] (PMID 32135237)
- astragaloside A inhibits the reaction [[the compound results in increased abundance of Iron] which results in increased phosphorylation of CHUK protein] (PMID 33285147)
- Deferiprone inhibits the reaction [[the compound results in increased abundance of Iron] which results in increased phosphorylation of CHUK protein] (PMID 33285147)
- [the compound results in increased abundance of Iron] which results in increased phosphorylation of CHUK protein (PMID 33285147)
- Arginine inhibits the reaction [the compound results in decreased expression of DDAH2 protein] (PMID 32135237)
- Arginine inhibits the reaction [[the compound results in decreased expression of DDAH2 protein] which results in increased abundance of N,N-dimethylarginine] (PMID 32135237)
- DDAH2 promotes the reaction [tetramethylpyrazine inhibits the reaction [the compound results in decreased abundance of Nitric Oxide]] (PMID 32135237)
- DDAH2 promotes the reaction [tetramethylpyrazine inhibits the reaction [the compound results in decreased phosphorylation of NOS3 protein]] (PMID 32135237)
- DDAH2 promotes the reaction [tetramethylpyrazine inhibits the reaction [the compound results in increased abundance of Malondialdehyde]] (PMID 32135237)
- DDAH2 promotes the reaction [tetramethylpyrazine inhibits the reaction [the compound results in increased abundance of N,N-dimethylarginine]] (PMID 32135237)
- DDAH2 promotes the reaction [tetramethylpyrazine inhibits the reaction [the compound results in increased abundance of Reactive Oxygen Species]] (PMID 32135237)
- [the compound results in decreased expression of DDAH2 protein] which results in increased abundance of N,N-dimethylarginine (PMID 32135237)
- tetramethylpyrazine inhibits the reaction [the compound results in decreased expression of DDAH2 protein] (PMID 32135237)
- tetramethylpyrazine inhibits the reaction [[the compound results in decreased expression of DDAH2 protein] which results in increased abundance of N,N-dimethylarginine] (PMID 32135237)
- astragaloside A inhibits the reaction [[the compound results in increased abundance of Iron] which results in increased expression of FTH1 protein] (PMID 33285147)
- Deferiprone inhibits the reaction [[the compound results in increased abundance of Iron] which results in increased expression of FTH1 protein] (PMID 33285147)
- [the compound results in increased abundance of Iron] which results in increased expression of FTH1 protein (PMID 33285147)
- astragaloside A inhibits the reaction [[the compound results in increased abundance of Iron] which results in increased phosphorylation of MAPK1 protein] (PMID 33285147)
- Deferiprone inhibits the reaction [[the compound results in increased abundance of Iron] which results in increased phosphorylation of MAPK1 protein] (PMID 33285147)
- [the compound results in increased abundance of Iron] which results in increased phosphorylation of MAPK1 protein (PMID 33285147)
- astragaloside A inhibits the reaction [[the compound results in increased abundance of Iron] which results in increased phosphorylation of MAPK3 protein] (PMID 33285147)
- Deferiprone inhibits the reaction [[the compound results in increased abundance of Iron] which results in increased phosphorylation of MAPK3 protein] (PMID 33285147)
- [the compound results in increased abundance of Iron] which results in increased phosphorylation of MAPK3 protein (PMID 33285147)
- astragaloside A inhibits the reaction [[the compound results in increased abundance of Iron] which results in increased phosphorylation of NFKBIA protein] (PMID 33285147)
- Deferiprone inhibits the reaction [[the compound results in increased abundance of Iron] which results in increased phosphorylation of NFKBIA protein] (PMID 33285147)
- [the compound results in increased abundance of Iron] which results in increased phosphorylation of NFKBIA protein (PMID 33285147)
- Arginine inhibits the reaction [the compound results in decreased phosphorylation of NOS3 protein] (PMID 32135237)
- tetramethylpyrazine inhibits the reaction [the compound results in decreased phosphorylation of NOS3 protein] (PMID 32135237)
- astragaloside A inhibits the reaction [[the compound results in increased abundance of Iron] which affects the localization of RELA protein] (PMID 33285147)
- Deferiprone inhibits the reaction [[the compound results in increased abundance of Iron] which affects the localization of RELA protein] (PMID 33285147)
- [the compound results in increased abundance of Iron] which affects the localization of RELA protein (PMID 33285147)
- SB 203580 inhibits the reaction [[the compound results in increased abundance of Iron] which affects the localization of RELA protein] (PMID 33285147)
- U 0126 inhibits the reaction [[the compound results in increased abundance of Iron] which affects the localization of RELA protein] (PMID 33285147)
- astragaloside A inhibits the reaction [[the compound results in increased abundance of Iron] which results in increased expression of SLC11A2 protein] (PMID 33285147)
- Deferiprone inhibits the reaction [[the compound results in increased abundance of Iron] which results in increased expression of SLC11A2 protein] (PMID 33285147)
- [the compound results in increased abundance of Iron] which results in increased expression of SLC11A2 protein (PMID 33285147)
- astragaloside A inhibits the reaction [[the compound results in increased abundance of Iron] which results in increased expression of TFRC protein] (PMID 33285147)
- Deferiprone inhibits the reaction [[the compound results in increased abundance of Iron] which results in increased expression of TFRC protein] (PMID 33285147)
- [the compound results in increased abundance of Iron] which results in increased expression of TFRC protein (PMID 33285147)

Effects on cell and tissue processes:
- astragaloside A inhibits the reaction [[the compound results in increased abundance of Iron] which results in increased apoptotic process], in Retinal Pigment Epithelium, Cell Line (PMID 33285147)
- Deferiprone inhibits the reaction [[the compound results in increased abundance of Iron] which results in increased apoptotic process], in Retinal Pigment Epithelium, Cell Line (PMID 33285147)
- [the compound results in increased abundance of Iron] which results in increased apoptotic process, in Retinal Pigment Epithelium, Cell Line (PMID 33285147)
- astragaloside A inhibits the reaction [[the compound results in increased abundance of Iron] which results in decreased cellular metabolic process], in Retinal Pigment Epithelium, Cell Line (PMID 33285147)
- Deferiprone inhibits the reaction [[the compound results in increased abundance of Iron] which results in decreased cellular metabolic process], in Retinal Pigment Epithelium, Cell Line (PMID 33285147)
- [the compound results in increased abundance of Iron] which results in decreased cellular metabolic process, in Retinal Pigment Epithelium, Cell Line (PMID 33285147)
- astragaloside A inhibits the reaction [[the compound results in increased abundance of Iron] which results in increased iron import into cell], in Retinal Pigment Epithelium, Cell Line (PMID 33285147)
- Deferiprone inhibits the reaction [[the compound results in increased abundance of Iron] which results in increased iron import into cell], in Retinal Pigment Epithelium, Cell Line (PMID 33285147)
- [the compound results in increased abundance of Iron] which results in increased iron import into cell, in Retinal Pigment Epithelium, Cell Line (PMID 33285147)
- the compound results in decreased leukocyte chemotaxis, in Leukocytes (PMID 5156708)
- Arginine inhibits the reaction [the compound results in increased lipid oxidation], in Human Umbilical Vein Endothelial Cells (PMID 32135237)
- Arginine inhibits the reaction [[the compound results in increased lipid oxidation] which results in increased abundance of Malondialdehyde], in Human Umbilical Vein Endothelial Cells (PMID 32135237)
- Cyclosporine inhibits the reaction [the compound results in increased lipid oxidation], in Human Umbilical Vein Endothelial Cells (PMID 32135237)
- Cyclosporine inhibits the reaction [[the compound results in increased lipid oxidation] which results in increased abundance of Malondialdehyde], in Human Umbilical Vein Endothelial Cells (PMID 32135237)
- Edaravone inhibits the reaction [the compound results in increased lipid oxidation], in Human Umbilical Vein Endothelial Cells (PMID 32135237)
- Edaravone inhibits the reaction [[the compound results in increased lipid oxidation] which results in increased abundance of Malondialdehyde], in Human Umbilical Vein Endothelial Cells (PMID 32135237)
- the compound results in increased lipid oxidation, in Human Umbilical Vein Endothelial Cells (PMID 32135237)
- [the compound results in increased lipid oxidation] which results in increased abundance of Malondialdehyde, in Human Umbilical Vein Endothelial Cells (PMID 32135237)
- tetramethylpyrazine inhibits the reaction [the compound results in increased lipid oxidation], in Human Umbilical Vein Endothelial Cells (PMID 32135237)
- tetramethylpyrazine inhibits the reaction [[the compound results in increased lipid oxidation] which results in increased abundance of Malondialdehyde], in Human Umbilical Vein Endothelial Cells (PMID 32135237)
- the compound results in increased membrane lipid catabolic process, in Kidney Tubules, Proximal, Cells, Cultured (PMID 12087566)
- Arginine inhibits the reaction [the compound results in increased negative regulation of cell population proliferation], in Human Umbilical Vein Endothelial Cells (PMID 32135237)
- DDAH2 promotes the reaction [tetramethylpyrazine inhibits the reaction [the compound results in increased negative regulation of cell population proliferation]], in Human Umbilical Vein Endothelial Cells (PMID 32135237)
- the compound results in increased negative regulation of cell population proliferation, in Human Umbilical Vein Endothelial Cells (PMID 32135237)
- tetramethylpyrazine inhibits the reaction [the compound results in increased negative regulation of cell population proliferation], in Human Umbilical Vein Endothelial Cells (PMID 32135237)
- Arginine inhibits the reaction [the compound results in increased negative regulation of glutathione peroxidase activity], in Human Umbilical Vein Endothelial Cells (PMID 32135237)
- Cyclosporine inhibits the reaction [the compound results in increased negative regulation of glutathione peroxidase activity], in Human Umbilical Vein Endothelial Cells (PMID 32135237)
- DDAH2 promotes the reaction [tetramethylpyrazine inhibits the reaction [the compound results in increased negative regulation of glutathione peroxidase activity]], in Human Umbilical Vein Endothelial Cells (PMID 32135237)
- Edaravone inhibits the reaction [the compound results in increased negative regulation of glutathione peroxidase activity], in Human Umbilical Vein Endothelial Cells (PMID 32135237)
- the compound results in increased negative regulation of glutathione peroxidase activity, in Human Umbilical Vein Endothelial Cells (PMID 32135237)
- tetramethylpyrazine inhibits the reaction [the compound results in increased negative regulation of glutathione peroxidase activity], in Human Umbilical Vein Endothelial Cells (PMID 32135237)
- Arginine inhibits the reaction [the compound results in increased negative regulation of mitochondrial membrane potential], in Human Umbilical Vein Endothelial Cells (PMID 32135237)
- Cyclosporine inhibits the reaction [the compound results in increased negative regulation of mitochondrial membrane potential], in Human Umbilical Vein Endothelial Cells (PMID 32135237)
- DDAH2 promotes the reaction [tetramethylpyrazine inhibits the reaction [the compound results in increased negative regulation of mitochondrial membrane potential]], in Human Umbilical Vein Endothelial Cells (PMID 32135237)
- Edaravone inhibits the reaction [the compound results in increased negative regulation of mitochondrial membrane potential], in Human Umbilical Vein Endothelial Cells (PMID 32135237)
- the compound results in increased negative regulation of mitochondrial membrane potential, in Human Umbilical Vein Endothelial Cells (PMID 32135237)
- tetramethylpyrazine inhibits the reaction [the compound results in increased negative regulation of mitochondrial membrane potential], in Human Umbilical Vein Endothelial Cells (PMID 32135237)
- Arginine inhibits the reaction [the compound results in decreased negative regulation of nitric oxide biosynthetic process], in Human Umbilical Vein Endothelial Cells (PMID 32135237)
- the compound results in decreased negative regulation of nitric oxide biosynthetic process, in Human Umbilical Vein Endothelial Cells (PMID 32135237)
- tetramethylpyrazine inhibits the reaction [the compound results in decreased negative regulation of nitric oxide biosynthetic process], in Human Umbilical Vein Endothelial Cells (PMID 32135237)
- Arginine inhibits the reaction [the compound results in increased negative regulation of superoxide dismutase activity], in Human Umbilical Vein Endothelial Cells (PMID 32135237)
- Cyclosporine inhibits the reaction [the compound results in increased negative regulation of superoxide dismutase activity], in Human Umbilical Vein Endothelial Cells (PMID 32135237)
- DDAH2 promotes the reaction [tetramethylpyrazine inhibits the reaction [the compound results in increased negative regulation of superoxide dismutase activity]], in Human Umbilical Vein Endothelial Cells (PMID 32135237)
- Edaravone inhibits the reaction [the compound results in increased negative regulation of superoxide dismutase activity], in Human Umbilical Vein Endothelial Cells (PMID 32135237)
- the compound results in increased negative regulation of superoxide dismutase activity, in Human Umbilical Vein Endothelial Cells (PMID 32135237)
- tetramethylpyrazine inhibits the reaction [the compound results in increased negative regulation of superoxide dismutase activity], in Human Umbilical Vein Endothelial Cells (PMID 32135237)
- Arginine inhibits the reaction [the compound results in increased positive regulation of apoptotic process], in Human Umbilical Vein Endothelial Cells (PMID 32135237)
- DDAH2 promotes the reaction [tetramethylpyrazine inhibits the reaction [the compound results in increased positive regulation of apoptotic process]], in Human Umbilical Vein Endothelial Cells (PMID 32135237)
- the compound results in increased positive regulation of apoptotic process, in Human Umbilical Vein Endothelial Cells (PMID 32135237)
- tetramethylpyrazine inhibits the reaction [the compound results in increased positive regulation of apoptotic process], in Human Umbilical Vein Endothelial Cells (PMID 32135237)
- Arginine inhibits the reaction [the compound results in increased positive regulation of cytolysis], in Human Umbilical Vein Endothelial Cells (PMID 32135237)
- DDAH2 promotes the reaction [tetramethylpyrazine inhibits the reaction [the compound results in increased positive regulation of cytolysis]], in Human Umbilical Vein Endothelial Cells (PMID 32135237)
- the compound results in increased positive regulation of cytolysis, in Human Umbilical Vein Endothelial Cells (PMID 32135237)
- tetramethylpyrazine inhibits the reaction [the compound results in increased positive regulation of cytolysis], in Human Umbilical Vein Endothelial Cells (PMID 32135237)
- Arginine inhibits the reaction [the compound results in increased positive regulation of mitochondrial membrane permeability involved in apoptotic process], in Human Umbilical Vein Endothelial Cells (PMID 32135237)
- Cyclosporine inhibits the reaction [the compound results in increased positive regulation of mitochondrial membrane permeability involved in apoptotic process], in Human Umbilical Vein Endothelial Cells (PMID 32135237)
- DDAH2 promotes the reaction [tetramethylpyrazine inhibits the reaction [the compound results in increased positive regulation of mitochondrial membrane permeability involved in apoptotic process]], in Human Umbilical Vein Endothelial Cells (PMID 32135237)
- Edaravone inhibits the reaction [the compound results in increased positive regulation of mitochondrial membrane permeability involved in apoptotic process], in Human Umbilical Vein Endothelial Cells (PMID 32135237)
- the compound results in increased positive regulation of mitochondrial membrane permeability involved in apoptotic process, in Human Umbilical Vein Endothelial Cells (PMID 32135237)
- tetramethylpyrazine inhibits the reaction [the compound results in increased positive regulation of mitochondrial membrane permeability involved in apoptotic process], in Human Umbilical Vein Endothelial Cells (PMID 32135237)
- Arginine inhibits the reaction [the compound results in increased positive regulation of reactive oxygen species biosynthetic process], in Human Umbilical Vein Endothelial Cells (PMID 32135237)
- Cyclosporine inhibits the reaction [the compound results in increased positive regulation of reactive oxygen species biosynthetic process], in Human Umbilical Vein Endothelial Cells (PMID 32135237)
- Edaravone inhibits the reaction [the compound results in increased positive regulation of reactive oxygen species biosynthetic process], in Human Umbilical Vein Endothelial Cells (PMID 32135237)
- the compound results in increased positive regulation of reactive oxygen species biosynthetic process, in Human Umbilical Vein Endothelial Cells (PMID 32135237)
- tetramethylpyrazine inhibits the reaction [the compound results in increased positive regulation of reactive oxygen species biosynthetic process], in Human Umbilical Vein Endothelial Cells (PMID 32135237)
- astragaloside A inhibits the reaction [[[the compound results in increased abundance of Iron] which affects protein import into nucleus] which results in increased import of RELA protein], in Retinal Pigment Epithelium, Cell Line (PMID 33285147)
- Deferiprone inhibits the reaction [[[the compound results in increased abundance of Iron] which affects protein import into nucleus] which results in increased import of RELA protein], in Retinal Pigment Epithelium, Cell Line (PMID 33285147)
- [the compound results in increased abundance of Iron] which affects protein import into nucleus, in Retinal Pigment Epithelium, Cell Line (PMID 33285147)
- [[the compound results in increased abundance of Iron] which affects protein import into nucleus] which results in increased import of RELA protein, in Retinal Pigment Epithelium, Cell Line (PMID 33285147)
- SB 203580 inhibits the reaction [[[the compound results in increased abundance of Iron] which affects protein import into nucleus] which results in increased import of RELA protein], in Retinal Pigment Epithelium, Cell Line (PMID 33285147)
- U 0126 inhibits the reaction [[[the compound results in increased abundance of Iron] which affects protein import into nucleus] which results in increased import of RELA protein], in Retinal Pigment Epithelium, Cell Line (PMID 33285147)

Compound: Iron-Dextran Complex (MeSH D007505)
